Curated chemical-gene interactions, Comparative Toxicogenomics Database (part 8 of 9)
Organism: Homo sapiens

- [[Probenecid analog co-treated with Vinblastine] affects glutathione metabolic process] which results in decreased abundance of the compound, in MCF-7 Cells (PMID 38101600)
- [Propranolol affects glutathione metabolic process] which results in decreased abundance of the compound, in Hepatocytes, Cell Line, Tumor (PMID 26921665)
- protocatechualdehyde inhibits the reaction [[Potassium Dichromate results in increased glutathione metabolic process] which results in decreased abundance of the compound], in Erythrocytes (PMID 29665407)
- protocatechualdehyde inhibits the reaction [[sodium arsenite results in increased glutathione metabolic process] which results in decreased abundance of the compound], in Erythrocytes (PMID 29732668)
- pterostilbene inhibits the reaction [[Ethanol affects glutathione metabolic process] which results in decreased abundance of the compound], in Hepatocytes, Cell Line, Transformed (PMID 34474091)
- pterostilbene inhibits the reaction [[Pyruvaldehyde affects glutathione metabolic process] which results in decreased abundance of the compound], in Human Umbilical Vein Endothelial Cells (PMID 33930484)
- puag-haad inhibits the reaction [[tert-Butylhydroperoxide affects glutathione metabolic process] which results in decreased abundance of the compound], in Hep G2 Cells (PMID 26102008)
- pyrazole promotes the reaction [[triptolide affects glutathione metabolic process] which results in decreased abundance of the compound], in Hepatocytes, Cell Line, Transformed (PMID 34758665)
- [pyrene results in increased glutathione metabolic process] which results in decreased abundance of the compound, in Alveolar Epithelial Cells, Cell Line (PMID 29526570)
- [Pyruvaldehyde affects glutathione metabolic process] which results in decreased abundance of the compound, in Neural Stem Cells, Cell Line, Tumor (PMID 25933243)
- [Pyruvaldehyde affects glutathione metabolic process] which results in decreased abundance of the compound, in Human Umbilical Vein Endothelial Cells (PMID 33930484)
- [[Pyruvaldehyde co-treated with ALB protein] affects glutathione metabolic process] which results in decreased abundance of the compound, in Myocytes, Cardiac, Cell Line, Transformed (PMID 38372178)
- [Quercetin affects glutathione metabolic process] which results in decreased abundance of the compound, in HT29 Cells (PMID 22830632)
- [Quercetin affects glutathione metabolic process] which results in decreased abundance of the compound, in MCF-7 Cells (PMID 32530119)
- Quercetin inhibits the reaction [[o,p'-DDT results in increased glutathione metabolic process] which results in increased oxidation of the compound], in Liver, Hepatocytes, Cell Line (PMID 35122929)
- RARA gene mutant form inhibits the reaction [Tretinoin inhibits the reaction [[Arsenic Trioxide affects glutathione metabolic process] which results in increased abundance of the compound]], in Myeloid Progenitor Cells, Cell Line, Tumor (PMID 25003661)
- [Resveratrol affects glutathione metabolic process] which results in decreased abundance of the compound, in Myeloid Progenitor Cells, Cell Line, Tumor (PMID 25144547)
- Resveratrol promotes the reaction [[Arsenic Trioxide results in increased glutathione metabolic process] which results in decreased abundance of the compound], in Myeloid Progenitor Cells, Cell Line, Tumor (PMID 25144547)
- Rifampin promotes the reaction [[Imatinib Mesylate affects glutathione metabolic process] which results in decreased abundance of the compound], in Hep G2 Cells (PMID 35190838)
- RIPK3 protein inhibits the reaction [pterostilbene inhibits the reaction [[Ethanol affects glutathione metabolic process] which results in decreased abundance of the compound]], in Hepatocytes, Cell Line, Transformed (PMID 34474091)
- Ropivacaine promotes the reaction [[Cisplatin affects glutathione metabolic process] which results in decreased abundance of the compound], in Colon, Cell Line, Tumor (PMID 39053794)
- [[Ropivacaine results in increased susceptibility to Cisplatin] which affects glutathione metabolic process] which results in decreased abundance of the compound, in Colon, Cell Line, Tumor (PMID 39053794)
- [[rosamultin results in decreased response to X-ray] which affects glutathione metabolic process] which results in increased abundance of the compound, in Intestines, Epithelial Cells, Cell Line (PMID 38484825)
- [Rosiglitazone affects glutathione metabolic process] which results in decreased abundance of the compound, in Hepatocytes, Cell Line, Tumor (PMID 26921665)
- Rosiglitazone inhibits the reaction [[sodium arsenite affects glutathione metabolic process] which results in decreased abundance of the compound], in Fetus, Hepatocytes, Cell Line (PMID 32593899)
- [Rosiglitazone results in increased glutathione metabolic process] which results in decreased abundance of the compound, in Hepatocytes, Cell Line, Tumor (PMID 25934330)
- [Rotenone affects glutathione metabolic process] which results in decreased abundance of the compound, in Hepatocytes, Cells, Cultured, Intracellular Space (PMID 34021431)
- [Rotenone results in increased glutathione metabolic process] which results in decreased abundance of the compound, in Neural Stem Cells, Cell Line, Tumor (PMID 30141137, 31408661)
- Ru 360 promotes the reaction [[Lead affects glutathione metabolic process] which results in decreased abundance of the compound], in Neurons, Cell Line, Tumor (PMID 24881885)
- Rutin inhibits the reaction [[Hydrogen Peroxide affects glutathione metabolic process] which results in decreased abundance of the compound], in Jurkat Cells (PMID 38555047)
- Rutin inhibits the reaction [[[lead acetate results in increased abundance of Lead] which affects glutathione metabolic process] which results in decreased abundance of the compound], in Neurons, Cell Line, Tumor (PMID 39032614)
- salvianolic acid A inhibits the reaction [[[sodium arsenite results in increased abundance of Arsenic] which affects glutathione metabolic process] which results in decreased abundance of the compound], in Kidney, Cell Line, Transformed (PMID 37879473)
- salvianolic acid B inhibits the reaction [[[Air Pollutants results in increased abundance of Particulate Matter] which affects glutathione metabolic process] which results in decreased abundance of the compound], in Bronchi, Epithelial Cells, Cell Line (PMID 35795853)
- salvin inhibits the reaction [[Acrylamide affects glutathione metabolic process] which results in decreased abundance of the compound], in Retinal Pigment Epithelium, Cell Line (PMID 28159594)
- [salvin results in increased glutathione metabolic process] which results in increased abundance of the compound, in Neural Stem Cells, Cell Line, Tumor (PMID 26686574)
- [shogaol affects glutathione metabolic process] which results in decreased abundance of the compound, in Uterus, Cell Line, Tumor (PMID 36341865)
- [Silver affects glutathione metabolic process] which results in decreased abundance of the compound, in Lung, Cell Line, Tumor (PMID 28109747)
- [Silver results in increased glutathione metabolic process] which results in decreased abundance of the compound, in Lung, Cell Line, Tumor (PMID 23804405)
- Silybin inhibits the reaction [[Acetaldehyde results in increased glutathione metabolic process] which results in decreased abundance of the compound], in Hep G2 Cells (PMID 35595033)
- Silybin inhibits the reaction [[Acetaldehyde results in increased glutathione metabolic process] which results in decreased abundance of the compound], in Hepatocytes, Cell Line (PMID 35595033)
- Silybin inhibits the reaction [[Ethanol results in increased glutathione metabolic process] which results in decreased abundance of the compound], in Hep G2 Cells (PMID 35595033)
- Silybin inhibits the reaction [[Ethanol results in increased glutathione metabolic process] which results in decreased abundance of the compound], in Hepatocytes, Cell Line (PMID 35595033)
- Silymarin inhibits the reaction [[Ethanol affects glutathione metabolic process] which results in decreased abundance of the compound], in Hep G2 Cells (PMID 34346143)
- Simvastatin inhibits the reaction [[1-Methyl-4-phenylpyridinium results in increased glutathione metabolic process] which results in decreased abundance of the compound], in Neural Stem Cells, Cell Line, Tumor (PMID 30513525)
- [sinpeinine A affects glutathione metabolic process] which results in decreased abundance of the compound, in HCT116 Cells (PMID 39551424)
- [sinpeinine A affects glutathione metabolic process] which results in decreased abundance of the compound, in HT29 Cells (PMID 39551424)
- Sirolimus inhibits the reaction [[2,2'-azobis(2-amidinopropane) results in increased glutathione metabolic process] which results in decreased abundance of the compound], in Skin, Melanocytes, Cell Line, Tumor (PMID 30555576)
- SIRT1 protein promotes the reaction [Genistein inhibits the reaction [[malondialdehyde-low density lipoprotein, human affects glutathione metabolic process] which results in decreased abundance of the compound]], in Human Umbilical Vein Endothelial Cells, Cells, Cultured (PMID 28688900)
- SLC7A11 protein inhibits the reaction [[Firemaster BP-6 affects glutathione metabolic process] which results in decreased abundance of the compound], in Liver, Cell Line, Transformed (PMID 39934342)
- [sodium arsenite affects glutathione metabolic process] which results in decreased abundance of the compound, in Lung, Cell Line, Tumor (PMID 24004876)
- [sodium arsenite affects glutathione metabolic process] which results in decreased abundance of the compound, in Bronchi, Epithelial Cells, Cell Line, Transformed (PMID 27774770)
- [sodium arsenite affects glutathione metabolic process] which results in decreased abundance of the compound, in Epithelial Cells, Cell Line, Tumor (PMID 32474354)
- [sodium arsenite affects glutathione metabolic process] which results in decreased abundance of the compound, in Fetus, Hepatocytes, Cell Line (PMID 32593899)
- [sodium arsenite affects glutathione metabolic process] which results in decreased abundance of the compound, in HeLa Cells, Intracellular Space (PMID 35298964)
- [sodium arsenite affects glutathione metabolic process] which results in increased abundance of the compound, in HEK293 Cells (PMID 24391030)
- [sodium arsenite affects glutathione metabolic process] which results in increased abundance of the compound, in Keratinocytes, Cell Line (PMID 23681673)
- [sodium arsenite affects glutathione metabolic process] which results in increased abundance of the compound, in HaCaT Cells (PMID 31004932)
- [[sodium arsenite co-treated with Acetylcysteine] affects glutathione metabolic process] which results in increased abundance of the compound, in HaCaT Cells (PMID 31004932)
- [[sodium arsenite results in increased abundance of Arsenic] which affects glutathione metabolic process] which results in decreased abundance of the compound, in Hep G2 Cells, Intracellular Space (PMID 33497711)
- [[sodium arsenite results in increased abundance of Arsenic] which affects glutathione metabolic process] which results in decreased abundance of the compound, in Kidney, Cell Line, Transformed (PMID 37879473)
- [[sodium arsenite results in increased abundance of arsenite] which affects glutathione metabolic process] which results in increased abundance of the compound, in Neural Stem Cells (PMID 31272005)
- [sodium arsenite results in increased glutathione metabolic process] which results in decreased abundance of the compound, in Hep G2 Cells (PMID 26535918)
- [sodium arsenite results in increased glutathione metabolic process] which results in decreased abundance of the compound, in Erythrocytes (PMID 29732668)
- sodium bisulfide inhibits the reaction [[cobaltous chloride affects glutathione metabolic process] which results in decreased abundance of the compound], in Skin, Keratinocytes, Cell Line (PMID 21779360)
- [Sodium Nitrite results in increased glutathione metabolic process] which results in decreased abundance of the compound, in Erythrocytes (PMID 26231821)
- [Sodium Selenite results in increased glutathione metabolic process] which results in increased abundance of the compound, in MCF-7 Cells (PMID 32040846)
- solanesol inhibits the reaction [[Ethanol results in decreased glutathione metabolic process] which results in decreased abundance of the compound], in Hepatocytes, Cell Line (PMID 25645596)
- [Soot affects glutathione metabolic process] which results in decreased abundance of the compound, in Bronchi, Epithelial Cells, Cell Line, Transformed (PMID 21626191)
- SPDL1 protein promotes the reaction [[sodium arsenite affects glutathione metabolic process] which results in increased abundance of the compound], in HEK293 Cells (PMID 24391030)
- Spermine inhibits the reaction [[Lead affects glutathione metabolic process] which results in decreased abundance of the compound], in Neurons, Cell Line, Tumor (PMID 24881885)
- SRT1720 inhibits the reaction [[Cisplatin affects glutathione metabolic process] which results in decreased abundance of the compound], in Chondrocytes, Cell Line, Transformed (PMID 37497868)
- ST2825 inhibits the reaction [[[Air Pollutants results in increased abundance of Particulate Matter] which affects glutathione metabolic process] which results in decreased abundance of the compound], in Bronchi, Epithelial Cells, Cell Line (PMID 35795853)
- stearic acid promotes the reaction [[Acetaminophen affects glutathione metabolic process] which results in decreased abundance of the compound], in Hepatocytes, Cell Line, Tumor (PMID 26739624)
- [sulforaphane affects glutathione metabolic process] which results in decreased abundance of the compound, in Myeloid Progenitor Cells, Cell Line, Tumor (PMID 22922937)
- [sulforaphane affects glutathione metabolic process] which results in increased abundance of the compound, in Neural Stem Cells, Cell Line, Tumor (PMID 25933243)
- [[sulforaphane co-treated with Arsenic Trioxide] affects glutathione metabolic process] which results in decreased abundance of the compound, in Myeloid Progenitor Cells, Cell Line, Tumor (PMID 22922937)
- sulforaphane inhibits the reaction [[Pyruvaldehyde affects glutathione metabolic process] which results in decreased abundance of the compound], in Neural Stem Cells, Cell Line, Tumor (PMID 25933243)
- sulforaphane inhibits the reaction [[sodium arsenite affects glutathione metabolic process] which results in decreased abundance of the compound], in Bronchi, Epithelial Cells, Cell Line, Transformed (PMID 27774770)
- sulforaphane inhibits the reaction [[[Tobacco Smoke Pollution co-treated with Particulate Matter] results in increased glutathione metabolic process] which results in decreased abundance of the compound], in Bronchi, Epithelial Cells, Cell Line, Transformed (PMID 32387680)
- [sulforaphane results in increased glutathione metabolic process] which results in increased abundance of the compound, in Hep G2 Cells (PMID 25659769)
- [Synephrine results in increased glutathione metabolic process] which results in increased abundance of the compound, in Hep G2 Cells (PMID 31004705)
- [T-2 Toxin affects glutathione metabolic process] which results in decreased abundance of the compound, in Neurons, Cell Line, Tumor (PMID 35842139)
- [Tamoxifen affects glutathione metabolic process] which results in decreased abundance of the compound, in MCF-7 Cells (PMID 32530119)
- [[Tamoxifen co-treated with Quercetin] affects glutathione metabolic process] which affects the abundance of the compound, in MCF-7 Cells (PMID 32530119)
- tempol inhibits the reaction [[lipopolysaccharide, E coli O55-B5 affects glutathione metabolic process] which results in decreased abundance of the compound], in Bronchi, Cell Line, Transformed (PMID 38454815)
- tempol promotes the reaction [NFE2L2 protein inhibits the reaction [[lipopolysaccharide, E coli O55-B5 affects glutathione metabolic process] which results in decreased abundance of the compound]], in Bronchi, Cell Line, Transformed (PMID 38454815)
- [tert-Butylhydroperoxide affects glutathione metabolic process] which results in decreased abundance of the compound, in Hep G2 Cells (PMID 26102008)
- [tetrahydro-N, N-dimethyl-2,2-diphenyl-3-furanmethanamine hydrochloride affects glutathione metabolic process] which results in increased abundance of the compound, in Kidney Tubules, Proximal, Cell Line, Tumor (PMID 38896176)
- tetrahydro-N, N-dimethyl-2,2-diphenyl-3-furanmethanamine hydrochloride inhibits the reaction [[ochratoxin A affects glutathione metabolic process] which results in decreased abundance of the compound], in Kidney Tubules, Proximal, Cell Line, Tumor (PMID 38896176)
- [tetrandrine results in increased glutathione metabolic process] which results in decreased abundance of the compound, in Lung, Fibroblasts, Cell Line (PMID 26302866)
- [Thiazoles binds to indoline] promotes the reaction [[1,3-dichloro-2-propanol results in increased glutathione metabolic process] which results in decreased abundance of the compound], in Hep G2 Cells (PMID 35870111)
- Thimerosal inhibits the reaction [[Aluminum Hydroxide affects glutathione metabolic process] which results in decreased abundance of the compound], in Neurons, Cell Line, Tumor (PMID 36411272)
- [Thioctic Acid affects glutathione metabolic process] which results in increased abundance of the compound, in Hep G2 Cells (PMID 32061150)
- Thioctic Acid inhibits the reaction [[cyanoginosin LR affects glutathione metabolic process] which results in decreased abundance of the compound], in Hep G2 Cells (PMID 32061150)
- Thioctic Acid inhibits the reaction [[cyanoginosin LR affects glutathione metabolic process] which results in decreased abundance of the compound], in Liver, Cell Line, Tumor (PMID 32061150)
- Thymol inhibits the reaction [[Acetaminophen affects glutathione metabolic process] which results in decreased abundance of the compound], in Hep G2 Cells (PMID 26801986)
- Thymol inhibits the reaction [[Diethylhexyl Phthalate affects glutathione metabolic process] which results in decreased abundance of the compound], in HEK293 Cells (PMID 35521929)
- [Ticlopidine affects glutathione metabolic process] which results in decreased abundance of the compound, in Hepatocytes, Cell Line, Tumor (PMID 26921665)
- [Ticrynafen affects glutathione metabolic process] which results in decreased abundance of the compound, in Hepatocytes, Cell Line, Tumor (PMID 26921665)
- tideglusib promotes the reaction [[1-Methyl-4-phenylpyridinium results in increased glutathione metabolic process] which results in increased abundance of the compound], in Neural Stem Cells, Cell Line, Tumor (PMID 30965670)
- tin protoporphyrin IX inhibits the reaction [[Cadmium Chloride results in increased glutathione metabolic process] which results in decreased abundance of the compound], in Kidney Tubules, Proximal, Epithelial Cells, Cell Line, Transformed (PMID 35122928)
- tin protoporphyrin IX inhibits the reaction [solanesol inhibits the reaction [[Ethanol results in decreased glutathione metabolic process] which results in decreased abundance of the compound]], in Hepatocytes, Cell Line (PMID 25645596)
- [titanium dioxide affects glutathione metabolic process] which affects the abundance of the compound, in A549 Cells (PMID 33766574)
- [titanium dioxide affects glutathione metabolic process] which affects the abundance of the compound, in HeLa Cells (PMID 33766574)
- [Tobacco Smoke Pollution affects glutathione metabolic process] which affects the abundance of the compound, in Lung, Epithelial Cells, Cells, Cultured, Intracellular Space (PMID 33660061)
- [[Tobacco Smoke Pollution co-treated with Particulate Matter] results in increased glutathione metabolic process] which results in decreased abundance of the compound, in Bronchi, Epithelial Cells, Cell Line, Transformed (PMID 32387680)
- [Tobacco Smoke Pollution results in increased glutathione metabolic process] which results in increased oxidation of the compound, in Bronchi, Epithelial Cells, Cell Line (PMID 28065790)
- [toosendanin affects glutathione metabolic process] which results in decreased abundance of the compound, in Hep G2 Cells (PMID 36801351)
- [Trabectedin affects glutathione metabolic process] which results in decreased abundance of the compound, in A549 Cells (PMID 36396105)
- [Tretinoin affects glutathione metabolic process] which results in decreased abundance of the compound, in Neurons, Cell Line, Tumor (PMID 38040126)
- Tretinoin inhibits the reaction [[Arsenic Trioxide affects glutathione metabolic process] which results in increased abundance of the compound], in Myeloid Progenitor Cells, Cell Line, Tumor (PMID 25003661)
- [trichloroacetonitrile affects glutathione metabolic process] which affects the abundance of the compound, in HaCaT Cells (PMID 35842135)
- [Trichloroethylene affects glutathione metabolic process] which results in decreased abundance of the compound, in HaCaT Cells (PMID 25855085)
- Triiodothyronine inhibits the reaction [[Acetaminophen affects glutathione metabolic process] which results in decreased abundance of the compound], in Liver, Cell Line (PMID 35662663)
- [triptolide affects glutathione metabolic process] which results in decreased abundance of the compound, in Hepatocytes, Cell Line, Transformed (PMID 34758665)
- [Troglitazone affects glutathione metabolic process] which results in decreased abundance of the compound, in Hepatocytes, Cell Line, Tumor (PMID 26921665)
- [Troglitazone results in increased glutathione metabolic process] which results in decreased abundance of the compound, in Hepatocytes, Cell Line, Tumor (PMID 25934330)
- [tubocapsenolide A affects glutathione metabolic process] which results in decreased abundance of the compound, in Breast, Cell Line, Tumor (PMID 18442981)
- U 0126 inhibits the reaction [[Fenretinide affects glutathione metabolic process] which results in decreased abundance of the compound], in Retina, Cell Line, Tumor (PMID 25246272)
- [usnic acid affects glutathione metabolic process] which results in decreased abundance of the compound, in Hep G2 Cells (PMID 27369375)
- [Valproic Acid affects glutathione metabolic process] which results in decreased abundance of the compound, in Hepatocytes, Cell Line, Tumor (PMID 26921665)
- [Valproic Acid affects glutathione metabolic process] which results in decreased abundance of the compound, in Hepatocytes, Cell Line (PMID 33007364)
- [Valsartan affects glutathione metabolic process] which results in decreased abundance of the compound, in Hepatocytes, Cell Line, Tumor (PMID 26921665)
- [Vehicle Emissions affects glutathione metabolic process] which affects the abundance of the compound, in Blood (PMID 32810504)
- Vitamin E inhibits the reaction [[1-Methyl-4-phenylpyridinium results in increased glutathione metabolic process] which results in decreased abundance of the compound], in Neural Stem Cells, Cell Line, Tumor (PMID 30513525)
- Vitamin E inhibits the reaction [[bioallethrin affects glutathione metabolic process] which results in decreased abundance of the compound], in Brain, Cell Line, Tumor, Intracellular Space (PMID 35511042)
- [xanthorrhizol results in increased glutathione metabolic process] which results in decreased abundance of the compound, in A549 Cells (PMID 34664399)
- [Xylitol results in increased glutathione metabolic process] which results in decreased abundance of the compound, in Skin, Cell Line, Tumor (PMID 32275922)
- YY1 protein inhibits the reaction [jujuboside A inhibits the reaction [[[Glucose co-treated with Fatty Acids, Nonesterified] affects glutathione metabolic process] which results in decreased abundance of the compound]], in Hep G2 Cells (PMID 39059604)
- [zearalenol affects glutathione metabolic process] which results in decreased abundance of the compound, in Hep G2 Cells (PMID 28477956)
- [[zearalenol co-treated with beauvericin] results in increased glutathione metabolic process] which results in decreased oxidation of the compound, in Neural Stem Cells, Cell Line, Tumor (PMID 32956828)
- [zearalenol results in increased glutathione metabolic process] which results in decreased oxidation of the compound, in Neural Stem Cells, Cell Line, Tumor (PMID 32956828)
- [Zearalenone affects glutathione metabolic process] which results in decreased abundance of the compound, in Hep G2 Cells (PMID 28477956)
- [zomepirac affects glutathione metabolic process] which results in decreased abundance of the compound, in Hepatocytes, Cell Line, Tumor (PMID 26921665)
- [2',5'-dihydroxychalcone results in increased glutathione transport] which results in increased export of the compound, in Epithelial Cells, Cell Line (PMID 20332504)
- the compound results in increased hydrogen peroxide catabolic process, in HeLa Cells (PMID 31162603)
- [the compound results in increased hydrogen peroxide catabolic process] which results in decreased abundance of Hydrogen Peroxide, in HeLa Cells (PMID 31162603)
- [[the compound results in increased hydrogen peroxide catabolic process] which results in decreased abundance of Hydrogen Peroxide] which results in increased negative regulation of protein localization to nucleus, in HeLa Cells (PMID 31162603)
- [[[the compound results in increased hydrogen peroxide catabolic process] which results in decreased abundance of Hydrogen Peroxide] which results in increased negative regulation of protein localization to nucleus] which affects the localization of SOD1 protein, in HeLa Cells (PMID 31162603)
- [Cystathionine inhibits the reaction [Docosahexaenoic Acids results in increased transport of the compound]] which results in decreased membrane lipid catabolic process, in Pancreas, Cell Line, Tumor (PMID 16201853)
- the compound deficiency results in increased membrane lipid catabolic process, in Erythrocyte Membrane (PMID 11449546)
- the compound inhibits the reaction [Asbestos, Serpentine results in increased membrane lipid catabolic process], in Erythrocytes, Cells, Cultured (PMID 7745221)
- the compound inhibits the reaction [Cyclosporine results in increased membrane lipid catabolic process], in Microsomes, Liver (PMID 2018556)
- the compound promotes the reaction [Ferric Compounds results in increased membrane lipid catabolic process], in Erythrocytes (PMID 2366755)
- [Methionine inhibits the reaction [Docosahexaenoic Acids results in increased transport of the compound]] which results in decreased membrane lipid catabolic process, in Pancreas, Cell Line, Tumor (PMID 16201853)
- the compound inhibits the reaction [[rubimaillin affects mitotic cell cycle process] which results in increased mitotic S phase], in Hep G2 Cells (PMID 35007525)
- the compound inhibits the reaction [Copper Sulfate promotes the reaction [Disulfiram results in increased negative regulation of cell population proliferation]], in Prostate, Cell Line, Tumor (PMID 25320179)
- the compound inhibits the reaction [Disulfiram results in increased negative regulation of cell population proliferation], in Prostate, Cell Line, Tumor (PMID 25320179)
- the compound inhibits the reaction [Diquat results in increased negative regulation of mitochondrial membrane potential], in Kidney Cortex, Kidney Tubules, Proximal, Epithelial Cells, Cell Line, Mitochondria (PMID 38128689)
- the compound inhibits the reaction [Particulate Matter results in increased negative regulation of mitotic cell cycle], in Neurons, Cell Line, Tumor (PMID 28153600)

Compound: Glutathione (MeSH D005978)
